MNXR134115: beta-lactamase

Reaction: loracarbef + H2O = Substituted beta-amino acid
Not balanced or not checked.
EC numbers: 3.5.2.6 (beta-lactamase)

The same reaction in each source database:
- SABIO-RK 9921: H2O + Loracarbef = Substituted beta-amino acid
